EC 3.4.24.84: Ste24 endopeptidase

Other names: CAAX prenyl protease 1; prenyl protein-specific endoprotease 1
Class: Hydrolases (EC 3.-.-.-) > Acting on peptide bonds (peptidases) (EC 3.4.-.-) > Metalloendopeptidases (EC 3.4.24.-)
Reaction catalysed:
- Hydrolyzes the peptide bond -P2-(S-farnesyl or geranylgeranyl)C-P1'-P2'-P3'-COOH where P1' and P2' are amino acids with aliphatic side chains and P3' is any C-terminal residue
Comments:
- The enzyme hydrolyzes proteins that terminate with a CaaX motif in which C is an S-isoprenylated cysteine residue, a is usually aliphatic and X is the C-terminal residue of the substrate protein, and may be any of several amino acids.
- The enzyme is one of two enzymes that can catalyze this processing step for mating a-factor in yeast.
- Subsequently, the S-isoprenylated cysteine residue that forms the new C-terminus is methyl-esterified and forms a hydrophobic membrane-anchor.
- Differs from EC 3.4.26.1 in its catalytic mechanism and substrate preference.
- Belongs to peptidase family M48.
Cofactors recorded on its proteins: Zn(2+) (9)

Swiss-Prot proteins (9 in 9 organisms):
- Arabidopsis thaliana (Mouse-ear cress): FACE1 (Q8RX88)
- Caenorhabditis elegans: fce-1 (Q9XVE5)
- Dictyostelium discoideum (Social amoeba): zmpste24 (Q54FH7)
- Homo sapiens (Human): ZMPSTE24 (O75844)
- Mus musculus (Mouse): Zmpste24 (Q80W54)
- Oryza sativa subsp. japonica (Rice): FACE1 (Q6EPN8)
- Saccharomyces cerevisiae (strain ATCC 204508 / S288c) (Baker's yeast): STE24 (P47154)
- Schizosaccharomyces pombe (strain 972 / ATCC 24843) (Fission yeast): ste24 (Q10071)
- Taenia solium (Pork tapeworm): TsSte24p (Q3Y6B8)
